Pathway: dTTP biosynthesis
Organism: Streptococcus pyogenes serotype M1

Class: Pyrimidine metabolism

Member: Thymidylate synthase, gene thyA (SPy_0882), UniProt P67051, EC 2.1.1.45
  dUMP + (6R)-5,10-methylene-5,6,7,8-tetrahydrofolate = 7,8-dihydrofolate + dTMP [RHEA:12104]
  Location: Cytoplasm
  Evidence for the pathway: by sequence model
